Pimeloyl-CoA biosynthesis in Staphylococcus aureus (strain Mu50 / ATCC 700699)

Class: Metabolic intermediate metabolism

Sub-pathway: pimeloyl-CoA from pimelate
Step 1 of 1: 6-carboxyhexanoate--CoA ligase, gene bioW (SAV2423), UniProt P67549, EC 6.2.1.14
  heptanedioate + ATP + CoA = 6-carboxyhexanoyl-CoA + AMP + diphosphate [RHEA:14781]
  Cofactors: Mg(2+)
  Function: Catalyzes the transformation of pimelate into pimeloyl-CoA with concomitant hydrolysis of ATP to AMP.
  Evidence for the pathway: by sequence model
